Caption: Activation of the mTOR pathway and its potential role in the targeting of microbial infections. Microbial interaction with TLRs activates the P13K > PDK > AKT > mTOR cascade, which results in mTOR activation. It promotes protein translation and the production of iNOS and interferons by phosphorylating 4E-BP1/2 (eukaryotic translation initiation factor 4E binding protein 1 and 2). Microbial detection also promotes autophagy by causing the expression of beta-defensin 2 and cathelicidin. Because mTOR inhibitor is an autophagy inhibitor, it can promote autophagy and fight microbial infections.
Paper: mTOR as a Potential Target for the Treatment of Microbial Infections, Inflammatory Bowel Diseases, and Colorectal Cancer. Obaid Afzal, et al. Int J Mol Sci. 2022 Oct;23(20):12470. PMC9603867, F3
Pathway figure: mTOR as a Potential Target for the Treatment of Microbial Infections, Inflammatory Bowel Diseases, and Colorectal Cancer
